diphenylcresyl phosphate
Rattus norvegicus, Comparative Toxicogenomics Database, MeSH C001082

Effects on cell and tissue processes:
- diphenylcresyl phosphate results in decreased carboxylic ester hydrolase activity, in Microsomes, Liver (PMID 32511959)
